Pathway figure: Déjà vu: EGF receptors drive resistance to BRAF inhibitors
Paper: Déjà vu: EGF receptors drive resistance to BRAF inhibitors. Maria Romina Girotti, et al. Cancer Discov. ;3(5):487-490. PMC3736320, F1
Text mining of the figure suggests these Homo sapiens genes: HGF, NRG1, EGF, IGF1R, PDGFRB, CDC25C, PTEN

Caption: (A) Grey rectangle: mutant BRAF (BRAFV600E) hyper-activates ERK signaling and promotes tumor cell proliferation and survival, but BRAF and MEK drugs inhibit the pathway and block tumor progression. Main figure: resistance to BRAF inhibitors is mediated by several mechanisms, including expression of a truncated forms of mutant BRAF, increased expression of mutant BRAF or wild-type CRAF, acquisition of mutations in RAS or MEK, expression of MAP3K8/COT, loss of PTEN expression, or activation of the receptor tyrosine kinases PDGFRβ, IGF-1R, EGFR and HER2/HER3, or increased activation of MET through the increased secretion of HGF by the stromal compartment.(B) EGF family receptors mediate resistance to BRAF inhibitors. In colorectal cells BRAF inhibits HER1 by inducing CDC25C, so BRAF inhibition by vemurafenib (Vem) releases the block to HER1 activation by reducing CDC25C expression. In thyroid cancer cells HER3 expression is inhibited by BRAF through the CtBP1/2 transcription repressors, so BRAF inhibition by vemurafenib (Vem) results in increased HER3 expression, and it alsoincreases NRG1 expression through unknown mechanisms. In melanoma, BRAF inhibition by vemurafenib (Vem) drives HER1 signaling by increasing EGF secretion, increasing HER1 expression and suppressing MIG6 activity through unknown mechanisms.
